# Mdm2 (MDM2 proto-oncogene)

Organism: Mus musculus
Source: TRRUST v2
Content: regulatory links found by sentence-based text mining and checked by hand

Repressed targets (1):
- Trp53 (transformation related protein 53): PMID 11781307
